MNXR137927: cytochrome-bo reductase (ubiquinol: 2 protons)

Reaction: 2 PMF (MNXM01) [side 1] + ubiquinone-8 (MNXM1368798) [side 2] + cytochrome-bo-red (MNXM164697) [side 2] = 2 PMF (MNXM01) [side 2] + cytochrome-bo-ox (MNXM164696) [side 2] + ubiquinol-8 (MNXM191) [side 2]
Not balanced or not checked. Transport between compartments.

The same reaction in each source database:
- ModelSEED rxn14421 (cytochrome-bo reductase (ubiquinol: 2 protons)): Ubiquinol-8 [inside] + cytochrome-bo-ox [inside] = 2 H+ [outside] + Ubiquinone-8 [inside] + cytochrome-bo-red [inside]
